Menaquinone biosynthesis in Bordetella parapertussis (strain 12822 / ATCC BAA-587 / NCTC 13253)

Class: Quinol/quinone metabolism

Sub-pathway: menaquinol from 1,4-dihydroxy-2-naphthoate
Step 2 of 2: Ubiquinone/menaquinone biosynthesis C-methyltransferase UbiE, gene ubiE (BPP3995), UniProt Q7W3N6, EC 2.1.1.163, 2.1.1.201
  a 2-demethylmenaquinol + S-adenosyl-L-methionine = a menaquinol + S-adenosyl-L-homocysteine + H(+) [RHEA:42640]
  a 2-methoxy-6-(all-trans-polyprenyl)benzene-1,4-diol + S-adenosyl-L-methionine = a 5-methoxy-2-methyl-3-(all-trans-polyprenyl)benzene-1,4-diol + S-adenosyl-L-homocysteine + H(+) [RHEA:28286]
  Function: Methyltransferase required for the conversion of demethylmenaquinol (DMKH2) to menaquinol (MKH2) and the conversion of 2-polyprenyl-6-methoxy-1,4-benzoquinol (DDMQH2) to 2-polyprenyl-3-methyl-6-methoxy-1,4-benzoquinol (DMQH2).
  Evidence for the pathway: by sequence model
